Ptprz1 (MGI:MGI:97816)
Organism: Mus musculus
Type: Gene Ontology causal activity model

Annotated activities:
- Ptprz1 acts causally upstream of or within axonogenesis [PMID 10234020, PMID 12700241]
- Ptprz1 acts causally upstream of or within hematopoietic progenitor cell differentiation [PMID 24029230]
- Ptprz1 has protein binding; input L1cam [PMID 12700241]
- Ptprz1 has protein binding; input Cntn1 [PMID 12700241]
Other statements:
- Ptprz1 (located in extracellular matrix (adjacent to CNS neuron (sensu Vertebrata))) [PMID 19141078]
- Ptprz1 (located in extracellular matrix) [PMID 12700241]
- Ptprz1 (located in perineuronal net (part of optic nerve)) [PMID 10793198]